Possible Homo sapiens genes, matched automatically to the figure's text: MYC, ATM, ATR, AURKA, WEE1, RB1, NEUROD1, SLFN11, E2F1, EZH2, ASCL1, DLL3, CCL5, CXCL10

Caption: Factors affecting SCLC biology. Molecular Variables, Signaling Pathways, Transcription factors, Epigenetics, and Cell-surface Receptors. Evolving concepts in the understanding of SCLC include the following: The ubiquitous loss of TP53 and Rb1 involved mainly in the G1-S phase cellular cycle checkpoints; NEUROD1, ASCL1, and POUF2 expression as determinants of SCLC subtypes; Over-expression of AURKA involved in the G2-M checkpoint, and characterizing the MYC-driven NEUROD1 high SCLC-N subtype; Role of DNA damage response mediators such as Chk1, WEE1, ATM/ATR, as well as AURK; Role of epigenetics such as EZH2 and LSD1; Role of EZH2 influencing response to chemotherapy by alteration of SLFN11 and immune phenotype by effect on MHC-I presentation; Role of EZH2 in affecting ASCL1 expression responsible for SCLC-A phenotype through TGF-beta-SMAD pathway; Variable expression of chemokine receptors dependent on STING pathway; PD-L1 and DLL3 studied as targetable cell-surface receptors.
Paper: Immunotherapy in Extensive-Stage Small Cell Lung Cancer. Rola El Sayed, et al. Curr Oncol. 2021 Oct;28(5):4093-4108. PMC8534845, F1
Pathway figure: Immunotherapy in Extensive-Stage Small Cell Lung Cancer
